periplasmic disulfide isomerase/thiol-disulphide oxidase (oxidized) (cpd15452) in ModelSEED biochemistry

formula X, charge 0, mass 1.0

Synonyms: disulfide isomerase/thiol-disulphide oxidase (oxidized)

BiGG dsbgox

Consumed in:
- 2 GSH + periplasmic disulfide isomerase/thiol-disulphide oxidase (oxidized) <=> 2 H+ + Oxidized glutathione + periplasmic disulfide isomerase/thiol-disulphide oxidase (reduced) (rxn08370)
- fused thiol:disulfide interchange protein (reduced) [inside] + periplasmic disulfide isomerase/thiol-disulphide oxidase (oxidized) [outside] <=> fused thiol:disulfide interchange protein (oxidized) [inside] + periplasmic disulfide isomerase/thiol-disulphide oxidase (reduced) [outside] (rxn09293)